Category: MNP
Organism: Homo sapiens
Source: CellTypist, cell type

Members (7):
1. FGL2, HLA-DPA1, HLA-DQA1, MTRNR2L10, PAGE5, SOST, TRBV11-1